Pathway figure: UDP-GlcNAc And CMP-Neu5Ac Synthesis In Mammary Epithelial Cells: In the cytoplasm, glucose (Glu) enters the cell via glucose transporter 1 (GLUT1) and is phosphorylated by hexokinase (HK) to form glucose-6-phosphate (Glu-6-P)
Paper: Glycosyltransferases: glycoengineers in human milk oligosaccharide synthesis and manufacturing. Alanna S. Slater, et al. Front Mol Biosci. 2025;12(NA). PMC12074965, F5
Possible Homo sapiens genes, matched automatically to the figure's text: AQP3, GPI, UAP1, GNE, NANS, NANP, CMAS

Caption: UDP-GlcNAc And CMP-Neu5Ac Synthesis In Mammary Epithelial Cells: In the cytoplasm, glucose (Glu) enters the cell via glucose transporter 1 (GLUT1) and is phosphorylated by hexokinase (HK) to form glucose-6-phosphate (Glu-6-P). This is further metabolized through the hexosamine biosynthetic pathway, converting fructose-6-phosphate (Fuc-6-P) into N-acetylglucosamine-6-phosphate (GlcN-6-P) via the enzyme glutamine-fructose-6-phosphate aminotransferase (GFAT). GlcN-6-P is then converted to N-acetylglucosamine-1-phosphate (GlcNAc-1-P) by phosphoglucosamine mutase (PGM3), followed by uridine diphosphate (UDP) activation through UDP-N-acetylglucosamine pyrophosphorylase (UAP1) to form UDP-GlcNAc. This nucleotide sugar is then transported into the Golgi via solute carrier family 35 member A2 (SLC35A2) for glycosylation reactions. Simultaneously, UDP-GlcNAc serves as a precursor for sialic acid biosynthesis. N-acetylglucosamine (GlcNAc) is converted to N-Acetylmannosamine (ManNAc) by glucosamine-6-phosphate N-acetyltransferase (GNE), which is further phosphorylated by N-Acetylmannosamine kinase (NANK) to form N-acetylmannosamine-6-phosphate (ManNAc-6-P). This is then converted into N-acetylneuraminic acid (Neu5Ac) via N-acetylneuraminate synthase (NANS). Neu5Ac is subsequently activated to CMP-Neu5Ac by CMP-N-acetylneuraminic acid synthetase (CMAS). The activated CMP-Neu5Ac is transported into the Golgi by solute carrier family 35 member A1 (SLC35A1) for incorporation into glycoproteins and glycolipids
